MNXR202474: reaction in the MetaNetX namespace

Reaction: NADH (MNXM10) + H(+) (MNXM1) + O2 (MNXM735438) + N-acetyl-S-(2-succino)-L-cysteine (MNXM747757) = oxaloacetate (MNXM46) + NAD(+) (MNXM8) + N-acetyl-L-cysteine (MNXM98606) + H2O (WATER)
Mass and charge balanced.
Compounds:
- NADH (MNXM10; chebi:57945), C21H27N7O14P2, charge -2, SMILES NC(=O)C1=CN([C@@H]2O[C@H](COP(=O)([O-])OP(=O)([O-])OC[C@H]3O[C@@H](N4C=NC5=C4N=CN=C5N)[C@H](O)[C@@H]3O)[C@@H](O)[C@H]2O)C=CC1
- H(+) (MNXM1; mnx:PROTON), H, charge 1, SMILES [H+]
- O2 (MNXM735438; chebi:15379), O2, charge 0, SMILES O=O
- N-acetyl-S-(2-succino)-L-cysteine (MNXM747757; chebi:144658), C9H10NO7S, charge -3, SMILES CC(=O)N[C@@H](CSC(CC(=O)[O-])C(=O)[O-])C(=O)[O-]
- oxaloacetate (MNXM46; chebi:16452), C4H2O5, charge -2, SMILES O=C([O-])CC(=O)C(=O)[O-]
- NAD(+) (MNXM8; chebi:57540), C21H26N7O14P2, charge -1, SMILES NC(=O)C1=CC=C[N+]([C@@H]2O[C@H](COP(=O)([O-])OP(=O)([O-])OC[C@H]3O[C@@H](N4C=NC5=C4N=CN=C5N)[C@H](O)[C@@H]3O)[C@@H](O)[C@H]2O)=C1
- N-acetyl-L-cysteine (MNXM98606; chebi:78236), C5H8NO3S, charge -1, SMILES CC(=O)N[C@@H](CS)C(=O)[O-]
- H2O (WATER; mnx:WATER), H2O, charge 0, SMILES [H]O[H]
EC numbers: 1.14.13.M85

The same reaction in each source database:
- MetaCyc RXN8J2-152: N-acetyl-S-(2-succinyl)-L-cysteine + dioxygen + NADH + H+ => oxaloacetate + N-acetyl-L-cysteine + NAD+ + H2O
- Rhea 76531: N-acetyl-S-(2-succino)-L-cysteine + NADH + O2 + H(+) = N-acetyl-L-cysteine + oxaloacetate + NAD(+) + H2O
